Organism: Homo sapiens
EC: 3.4.13.19, 3.5.2.6
Location: Lipid-anchor; Lipid-anchor; Apical cell membrane; GPI- anchor; GPI- anchor; Cell projection; microvillus membrane
General function: Involved in metalloexopeptidase activity
Specific function: Hydrolyzes a wide range of dipeptides. Implicated in the renal metabolism of glutathione and its conjugates. Converts leukotriene D4 to leukotriene E4; it may play an important role in the regulation of leukotriene activity
Domains: Peptidase_M19 (PF01244)

Associated metabolites:
Zinc; Cilastatin (PMID 17139284, 17016423, 3038022, 3480361, 2571484, 9573653, 3780719, 3474745, 11752352, 7492120)

Gene Ontology:
Function: metallopeptidase activity; peptidase activity, acting on l-amino acid peptides; peptidase activity; dipeptidyl-peptidase activity; dipeptidase activity; metalloexopeptidase activity; exopeptidase activity; hydrolase activity; catalytic activity
Process: proteolysis; protein metabolic process; macromolecule metabolic process; metabolic process

References:
PMID 19159218, PMID 15489334, PMID 16959974, PMID 15340161, PMID 8439558, PMID 2303490, PMID 7764673, PMID 2137335, PMID 2768222, PMID 2168407, PMID 8097406, PMID 12144777

Protein: Dipeptidase 1 (gene DPEP1, UniProt P16444, HMDBP02684, locus 16q24.3); also called Dehydropeptidase-I, Microsomal dipeptidase, Renal dipeptidase, hRDP